Mechanisms of asthma alleviation by QCT
Quercetin inhibits ferroptosis through the SIRT1/Nrf2/HO-1 signaling pathway and alleviates asthma disease. Bo Sun, et al. Transl Pediatr. 2024 Oct 28;13(10). PMC11543135, F4

Potential mechanisms of asthma alleviation by QCT. QCT inhibits ferroptosis and attenuates OVA-induced asthma by activating the SIRT1/Nrf2/HO-1 pathway. OVA, ovalbumin; DC, dendritic cells; Th0, T helper 0 cell; Th2, T helper 2 cell; IL-4, interleukin-4; IL-5, interleukin-5; IL-13, interleukin-13; MDA, malondialdehyde; SOD, superoxide dismutase; ROS, reactive oxygen species; SIRT1, silent information regulator 1; Nrf2, nuclear factor erythroid 2-associated factor; HO-1, heme oxygenase-1; QCT, quercetin; AMPK, adenosine 5’-monophosphate (AMP)-activated protein kinase; LKB1, liver kinase B1; NAD+, nicotinamide adenine dinucleotide

Text mining of the figure suggests these Homo sapiens genes: STK11, PRKAA1, PRKAA2, PRKAB1, PRKAB2, PRKAG1, PRKAG2, PRKAG3, SIRT1, SOD1, SOD2, SOD3, GABPA, NFE2L2, IL5, IL13, IL4, HMOX1
